Category: M24 metallopeptidase family
Organism: Homo sapiens
Source: HGNC, mainclass

Members (8):
- METAP1, METAP2, PA2G4, PEPD, SUPT16H, XPNPEP1, XPNPEP2, XPNPEP3